Biotin biosynthesis in Salmonella heidelberg (strain SL476)

Class: Cofactor biosynthesis

Member: 8-amino-7-oxononanoate synthase, gene bioF (SeHA_C0922), UniProt B4TC49, EC 2.3.1.47
  6-carboxyhexanoyl-[ACP] + L-alanine + H(+) = (8S)-8-amino-7-oxononanoate + holo-[ACP] + CO2 [RHEA:42288]
  Cofactors: pyridoxal 5'-phosphate
  Function: Catalyzes the decarboxylative condensation of pimeloyl-[acyl-carrier protein] and L-alanine to produce 8-amino-7-oxononanoate (AON), [acyl-carrier protein], and carbon dioxide.
  Evidence for the pathway: by sequence model
Member: Pimeloyl-[acyl-carrier protein] methyl ester esterase, gene bioH (SeHA_C3817), UniProt B4TKT6, EC 3.1.1.85
  6-carboxyhexanoyl-[ACP] methyl ester + H2O = 6-carboxyhexanoyl-[ACP] + methanol + H(+) [RHEA:42700]
  Location: Cytoplasm
  Evidence for the pathway: by sequence model

Sub-pathway: biotin from 7,8-diaminononanoate
Step 2 of 2: Biotin synthase, gene bioB (SeHA_C0921), UniProt B4TC48, EC 2.8.1.6
  (4R,5S)-dethiobiotin + (sulfur carrier)-SH + 2 reduced [2Fe-2S]-[ferredoxin] + 2 S-adenosyl-L-methionine = (sulfur carrier)-H + biotin + 2 5'-deoxyadenosine + 2 L-methionine + 2 oxidized [2Fe-2S]-[ferredoxin] [RHEA:22060]
  Cofactors: [4Fe-4S] cluster, [2Fe-2S] cluster
  Function: Catalyzes the conversion of dethiobiotin (DTB) to biotin by the insertion of a sulfur atom into dethiobiotin via a radical-based mechanism.
  Evidence for the pathway: by sequence model
